# uPA-uPAR-vitronectin complex
Organism: Mus musculus
Complex Portal accession: CPX-526
Also called: uPA-uPAR-Vitronectin complex; AFT-urokinase receptor-vitronectin complex
Assembly: Heterotrimer

Links proteolytic degradation of the extracellular matrix to integrin-mediated adhesion. The formation of this complex results in altered cell adhesion, migration, survival and proliferation. Components of the plasminogen activation system including urokinase urokinase plasminogen uPA (PLAU) and its cell surface receptor uPAR (PLAUR) have been implicated in a wide variety of biological processes related to tissue homoeostasis. The high affinity binding of uPA regulates the binding of uPAR to matrix-embedded vitronectin. Activated uPA cleaves the zymogen plasminogen, generating the protease plasmin. uPA and plasmin induces a potent negative feedback on cell adhesion through specific cleavage of the RGD motif in vitronectin. Cleavage of vitronectin by uPA requires concomitant binding of both uPA and vitronectin to uPAR.

Properties: uPAR binds simultaneously to uPA and the somatomedin B domain (SMB) of vitronectin. uPA binding to uPAR is mediated by a 25-residue beta-turn growth factor-like (EGF) domain that is ensconced in a large hydrophobic cavity lined with several residues that contribute more than an order of magnitude to the binding. The vitronectin SMB binds to the outer side of the receptor. The uPAR-uPA interaction is a tight, approximately 1 nM, and long-lived complex that occurs over a large protein-protein interface. In contrast, the uPAR-VTN interaction occurs over a smaller interface. The binding of the SMB domain is a transient interaction with micromolar affinity that is uPA-dependent despite the lack of direct interaction between uPA and VTN. Studies have shown that VTN binds to uPAR but only in the presence of uPA suggesting a potential allosteric mechanism.

Gene Ontology: protein complex involved in cell-matrix adhesion (GO:0098637); regulation of cell adhesion (GO:0030155)

Components:
- Plau (Urokinase-type plasminogen activator, UniProt P06869), 1 copy
- Vtn (Vitronectin, UniProt P29788), 1 copy
- Plaur (Urokinase plasminogen activator surface receptor, UniProt P35456), 1 copy

EC: 3.4.21.73
Evidence: biological system reconstruction evidence based on orthology evidence used in manual assertion (ECO:0005544)
References: PMID 24465541